SynGO synapse annotation of Fxr1
Organism: Mus musculus
Type: Gene Ontology causal activity model
Rationale: - Authors use SubSynMAP, a novel combination of previously developed volumetric super-resolution imaging of deconvolution array tomography (ATD). This technique uses the computational integration of wide-field fluorescence images to derive super-resolution level data on intracellular localization. - The authors state "The application of our synapse analysis method demonstrates that, across synapse classes and cortical layers, FXR1P and FXR2P unlike FMRP are preferentially localized to the post-synaptic region (Figure 7A-D, Figure 7-figure supplement 1A-D); but like FMRP, the distributions of FXR1P and FXR2P peak away from the synaptic cleft, suggesting an annotation against postsynapse.. Experimental description: Cortical tissue from the somatosensory cortex of the mouse brain.
Gene products: Fxr1

Annotated activities:
1. activity of Fxr1 [immunodetection assay, super-resolution microscopy: PMID 27770568]
   occurs in: postsynapse (part of glutamatergic synapse (part of neocortex)) [PMID 27770568]